Pathway figure: Cell integrity pathway components involved in regulating receptor internalization
Paper: Receptor Internalization in Yeast Requires the Tor2-Rho1 Signaling Pathway. Amy K.A. deHart, et al. Mol Biol Cell. 2003 Nov;14(11):4676-4684. PMC266782, F7

Caption: Cell integrity pathway components involved in regulating receptor internalization. A schematic diagram of the proteins of the cell integrity pathway that are involved in the regulation of endocytosis. 1) Proteins required for the activation of Rho1 (Tor2, Wsc1, and Rom2) are required for efficient internalization. 2) The endocytic function of Ypk1 is mediated in part by this pathway. Our results are consistent with a role for Ypk1 upstream of Rho1. Ypk1 is likely to be activated by Tor2-dependent phosphorylation (see DISCUSSION); however, the target of Ypk1 action is not known. 3) The Rho1 effector Fks1 is required for endocytosis, perhaps by influencing the localization of components of the endocytic machinery or by affecting localization of Rho1 itself, which may be necessary for activation of an unidentified Rho1 effector and/or control of PI metabolism.
